Entericidin B (ecnB, b4411, UniProt P0ADB7)

Organism: Escherichia coli K-12 MG1655
General function: response to toxic substance
Specific function: Plays a role in the bacteriolysis. Is activated under conditions of high osmolarity by the factor sigma S. Entericidin A functions as an antidote.

Gene Ontology:
Function: plasma membrane; response to toxic substance